Organism: Schizosaccharomyces pombe
Source: Gene Ontology annotations (PomBase)

Targets (8):
- swi6 (SPAC664.01c), heterochromatin (HP1) family chromodomain protein Swi6: target of protein serine/threonine kinase activity, direct assay, PMID 19136623; target of protein serine/threonine kinase activity, experiment, PMID 25332400
- rrn7 (SPBC336.09c), RNA polymerase I general transcription initiation factor subunit Rrn7: target of protein serine/threonine kinase activity, direct assay, during or as part of negative regulation of transcription by RNA polymerase II, PMID 25410910
- tel2 (SPAC458.03), TTT co-chaperone complex LRR repeat subunit Tel2: target of protein serine/threonine kinase activity, direct assay, PMID 27935167
- top2 (SPBC1A4.03c), DNA topoisomerase II: target of protein serine/threonine kinase activity, mutant phenotype, PMID 30635402
- rap1 (SPBC1778.02), telomere-binding protein Rap1: target of protein serine/threonine kinase activity, direct assay, PMID 31131414
- fic1 (SPBC83.18c), contractile ring-membrane anchor Fic1: target of protein serine/threonine kinase activity, direct assay, during or as part of establishment or maintenance of bipolar cell polarity, PMID 32878942
- ctp1 (SPCC338.08), CtIP family endonuclease: target of protein serine/threonine kinase activity, direct assay, PMID 33836577
- nrl1 (SPBC20F10.05), NRDE-2 family protein: target of protein serine/threonine kinase activity, direct assay, during or as part of regulation of mRNA splicing, via spliceosome, PMID 34209806

Protein: cka1
Regulator gene: SPAC23C11.11, serine/threonine protein kinase Cka1
